MNXR168524: reaction in the MetaNetX namespace

Reaction: a 3-acyl-sn-glycerol (MNXM101806) + a 1,2-diacyl-sn-glycero-3-phosphocholine (MNXM1364390) = a 1,3-diacyl-sn-glycerol (MNXM145554) + a monoacyl-sn-glycero-3-phosphocholine (MNXM151802)
Not balanced or not checked.
Compounds:
- a 3-acyl-sn-glycerol (MNXM101806; chebi:64760), C4H7O4*, charge 0, SMILES [*]C(=O)OC[C@H](O)CO
- a 1,2-diacyl-sn-glycero-3-phosphocholine (MNXM1364390; chebi:57643), C10H18NO8P*2, charge 0, SMILES [*]C(=O)OC[C@H](COP(=O)([O-])OCC[N+](C)(C)C)OC([*])=O
- a 1,3-diacyl-sn-glycerol (MNXM145554; chebi:77272), C5H6O5*2, charge 0, SMILES [*]C(=O)OCC(O)COC([*])=O
- a monoacyl-sn-glycero-3-phosphocholine (MNXM151802; chebi:84465), C8H18NO6P*2, charge 0, SMILES [*]OC[C@H](COP(=O)([O-])OCC[N+](C)(C)C)O[*]

The same reaction in each source database:
- Rhea 44468: a 3-acyl-sn-glycerol + a 1,2-diacyl-sn-glycero-3-phosphocholine = a monoacyl-sn-glycero-3-phosphocholine + a 1,3-diacyl-sn-glycerol
